Pathway figure: Regulation of neuroinflammation by PPAR agonists in CNS diseases
Paper: PPAR Regulation of Inflammatory Signaling in CNS Diseases. John J. Bright, et al. PPAR Res. 2008;2008:658520. PMC2490815, Figure 2

Caption: Regulation of neuroinflammation by PPAR agonists in CNS diseases. CD40/TLR induce the activation of NF-κB pathway leading to expression of IL-12 family cytokines from APCs which in turn signal through Jak-Stat pathway in T cells leading to Th1/Th17 differentiation and development of CNS diseases. PPAR agonists modulate signaling and transcription in APC and T cells thereby preventing CNS diseases.
